Malonyl-CoA biosynthesis in Prochlorococcus marinus (strain MIT 9211)

Class: Lipid metabolism

Sub-pathway: malonyl-CoA from acetyl-CoA
Step 1 of 1: Acetyl-coenzyme A carboxylase carboxyl transferase subunit alpha, gene accA (P9211_05371), UniProt A9BEF8, EC 2.1.3.15
  N(6)-carboxybiotinyl-L-lysyl-[protein] + acetyl-CoA = N(6)-biotinyl-L-lysyl-[protein] + malonyl-CoA [RHEA:54728]
  Location: Cytoplasm
  Evidence for the pathway: by sequence model
Step 1 of 1: Acetyl-coenzyme A carboxylase carboxyl transferase subunit beta, gene accD (P9211_09771), UniProt A9BAP6, EC 2.1.3.15
  N(6)-carboxybiotinyl-L-lysyl-[protein] + acetyl-CoA = N(6)-biotinyl-L-lysyl-[protein] + malonyl-CoA [RHEA:54728]
  Cofactors: Zn(2+)
  Location: Cytoplasm
  Evidence for the pathway: by sequence model
